RHEA:36243: isoeugenol synthase

Enzyme classification: EC 1.1.1.319, isoeugenol synthase
Equation: (E)-anol + acetate + NADP(+) = (E)-coumaryl acetate + NADPH
Participants:
- (E)-anol [trans-anol]: CHEBI:73343; formula C9H10O, charge 0; SMILES C/C=C/c1ccc(O)cc1
- acetate: CHEBI:30089; formula C2H3O2, charge -1; SMILES CC(=O)[O-]
- NADP(+) [NADP(3−)]: CHEBI:58349; formula C21H25N7O17P3, charge -3; SMILES NC(=O)c1ccc[n+]([C@@H]2O[C@H](COP(=O)([O-])OP(=O)([O-])OC[C@H]3O[C@@H](n4cnc5c(N)ncnc54)[C@H](OP(=O)([O-])[O-])[C@@H]3O)[C@@H](O)[C@H]2O)c1
- (E)-coumaryl acetate [trans-coumaryl acetate]: CHEBI:73346; formula C11H12O3, charge 0; SMILES CC(=O)OC/C=C/c1ccc(O)cc1
- NADPH [NADPH(4−)]: CHEBI:57783; formula C21H26N7O17P3, charge -4; SMILES NC(=O)C1=CN([C@@H]2O[C@H](COP(=O)([O-])OP(=O)([O-])OC[C@H]3O[C@@H](n4cnc5c(N)ncnc54)[C@H](OP(=O)([O-])[O-])[C@@H]3O)[C@@H](O)[C@H]2O)C=CC1
Reaction SMILES (left to right): C/C=C/C1=CC=C(O)C=C1.CC(=O)[O-].NC(=O)C1=CC=C[N+]([C@@H]2O[C@H](COP(=O)([O-])OP(=O)([O-])OC[C@H]3O[C@@H](N4C=NC5=C4N=CN=C5N)[C@H](OP(=O)([O-])[O-])[C@@H]3O)[C@@H](O)[C@H]2O)=C1>>CC(=O)OC/C=C/C1=CC=C(O)C=C1.NC(=O)C1=CN([C@@H]2O[C@H](COP(=O)([O-])OP(=O)([O-])OC[C@H]3O[C@@H](N4C=NC5=C4N=CN=C5N)[C@H](OP(=O)([O-])[O-])[C@@H]3O)[C@@H](O)[C@H]2O)C=CC1
Status: approved, chemically balanced.
Cross-references: MetaCyc RXN-11264

Literature: PMID:18987218
